Curated chemical-gene interactions, Comparative Toxicogenomics Database
Organism: Homo sapiens

The compound results in decreased secretion of protein:
- MMP9 (PMID 21875580)

The compound results in decreased susceptibility to protein:
- TNF (PMID 21875580)

Interactions in context:
- the compound inhibits the reaction [TNF protein results in increased secretion of CXCL8 protein] (PMID 21875580)
- the compound inhibits the reaction [TNF protein results in increased expression of CXCR1 protein] (PMID 21875580)
- the compound inhibits the reaction [TNF protein results in increased expression of ICAM1 protein] (PMID 21875580)
- the compound inhibits the reaction [Galactose results in increased secretion of IL6 protein] (PMID 29412148)
- the compound inhibits the reaction [TNF protein results in increased expression of [ITGA4 protein binds to ITGB1 protein]] (PMID 21875580)
- the compound inhibits the reaction [TNF protein results in increased expression of [ITGAL protein binds to ITGB2 protein]] (PMID 21875580)
- [the compound co-treated with Adenosine Triphosphate] results in increased activity of P2RX4 protein (PMID 30545933)
- the compound promotes the reaction [Adenosine Triphosphate results in increased activity of P2RX4 protein] (PMID 30545933)
- the compound inhibits the reaction [TNF protein results in increased expression of SELE protein] (PMID 21875580)
- the compound inhibits the reaction [TNF protein results in increased expression of VCAM1 protein] (PMID 21875580)

Effects on cell and tissue processes:
- [[the compound co-treated with Adenosine Triphosphate] results in increased activity of P2RX4 protein] which results in increased positive regulation of cell death, in HEK293 Cells (PMID 30545933)
- the compound promotes the reaction [[Adenosine Triphosphate results in increased activity of P2RX4 protein] which results in increased positive regulation of cytosolic calcium ion concentration], in HEK293 Cells (PMID 30545933)
- the compound promotes the reaction [[Adenosine Triphosphate results in increased activity of P2RX4 protein] which results in increased positive regulation of cytosolic calcium ion concentration], in Astrocytes, Cell Line, Tumor (PMID 30545933)

Compound: ginsenoside compound K (MeSH C112772)
